# EXT1
Organism: Homo sapiens

Complexes listed under this subunit:
1. EXT1/EXT2: EXT1, EXT2 [CORUM, ComplexPortal, PDB, SIGNOR; PMID 10639137, 14755292, 36593275, 36402845; PDB:7sck, PDB:7ZAY, PDB:7SCH, PDB:7UQY, PDB:7sch, PDB:7uqy, PDB:7uqx, PDB:7SCK]